SALC (cpd00599) in ModelSEED biochemistry

formula C7H5O3, charge -1, mass 137.0; SMILES O=C([O-])c1ccccc1O; InChIKey YGSDEFSMJLZEOE-UHFFFAOYSA-M

Synonyms: 2-HBA; 2-hydroxybenzoate; 2-hydroxybenzoic acid; 2-hydroxybenzoic acid ion(1-); SA; Salicylate; Salicylic acid; o-Hydroxybenzoic acid

KEGG C00805; MetaCyc CPD-110; ChEBI 30762; BiGG salc

Formed in:
- H2O + NAD + Salicylaldehyde => NADH + 2 H+ + SALC (rxn02107, EC 1.2.1.-, 1.2.1.65)
- H2O + Aspirin => Acetate + H+ + SALC (rxn02108, EC 3.1.1.55)
- H2O + 2-Hydroxy-6-oxo-6-(2-hydroxyphenyl)-hexa-2,4-dienoate => H+ + Oxopent-4-enoate + SALC (rxn03661, EC 3.7.1.8)
- 2 H2O + ATP + NAD + CoA + FAD + Melilotate <=> NADH + PPi + AMP + Acetyl-CoA + 2 H+ + SALC + FADH2 (rxn03826)
- Isochorismate => Pyruvate + SALC (rxn04454, EC 4.2.99.21)
- Chorismate => Pyruvate + SALC (rxn04455)
- H+ + 2-Hydroxyisophthalic acid <=> CO2 + SALC (rxn04734, EC 4.1.1.-)
- ATP + NAD + CoA + FAD + Melilotate => NADH + PPi + AMP + Acetyl-CoA + H+ + SALC + FADH2 (rxn06930)
- 2,3-Dihydroxynaphthalene => SALC (rxn07509)
- H2O + ethylsalicylate <=> H+ + Ethanol + SALC (rxn12297)
- SALC [outside] <=> SALC [inside] (rxn12401)
- H+ [outside] + SALC [outside] <=> H+ [inside] + SALC [inside] (rxn12589)
- NADPH + O2 + H+ + Benzoate => H2O + NADP + SALC (rxn14134, EC 1.14.13.-)
- H2O + 2-Hydroxy-6-oxo-6-(2-hydroxyphenyl)-hexa-2,4-dienoate => H+ + SALC + 2-keto-4-pentenoate (rxn20768, EC 3.7.1.8)
- H2O + 2-hydroxybenzoyl-CoA => CoA + H+ + SALC (rxn23763, EC 3.1.2.-)
- H2O + Methyl salicylate <=> H+ + Methanol + SALC (rxn27089, EC 3.1.1.1)
- NADPH + O2 + Benzoate => NADP + SALC (rxn30801)
- 2-hydroxybenzoyl-CoA => CoA + SALC (rxn30803)
- H+ [outside] + SALC [inside] <=> H+ [inside] + SALC [outside] (rxn32067)
- H2O + NADP + Salicylaldehyde => NADPH + 2 H+ + SALC (rxn37855)
- H2O + 2-Hydroxy-6-oxo-6-(2-hydroxyphenyl)-hexa-2,4-dienoate => H+ + SALC + (2Z)-2-hydroxypenta-2,4-dienoate (rxn43673)
- H2O + O2 + Salicylaldehyde => H2O2 + H+ + SALC (rxn54591)
- Aspirin + L-seryl-[protein] <=> SALC + O-acetyl-L-seryl-[protein] (rxn54675)
- Aspirin + L-lysyl-[protein] <=> H+ + SALC + N(6)-acetyl-L-lysyl-[protein] (rxn54676)
- H+ + 2-methoxybenzoate + a [Co(I) methoxylated-aromatic-compound-specific corrinoid protein] <=> SALC + a [methyl-Co(III) methoxylated-aromatic-compound-specific corrinoid protein] (rxn58164)
- isochorismoyl-L-glutamate => SALC + N-pyruvoyl-L-glutamate (rxn59115)
- O2 + Benzoate + Reduced flavin <=> H2O + H+ + SALC + Flavin (rxn59898)
Consumed in:
- NADH + O2 + 2 H+ + SALC => H2O + NAD + CO2 + Catechol (rxn00589, EC 1.14.13.1)
- NADH + O2 + H+ + SALC => H2O + NAD + Gentisate (rxn07523, EC 1.14.13.-, 1.14.13.172)
- NADPH + O2 + H+ + SALC => H2O + NADP + Gentisate (rxn07524, EC 1.14.13.-)
- ATP + 2 O2 + 2 L-Lysine + L-Threonine + SALC + (R)-3-Hydroxybutanoate + Octadecenoyl-CoA <=> 5 H2O + ADP + Phosphate + CoA + CO2 + 4 H+ + Mycobactin S (rxn10698)
- ATP + 2 NADP + 3.5 O2 + 2 L-Lysine + L-Serine + SALC + (R)-3-Hydroxybutanoate + Octanoyl-CoA <=> 5 H2O + 2 NADPH + ADP + Phosphate + CoA + CO2 + 2 H+ + carboxymycobactin T (R=8 carbon, final carbon is carboxyl group) (rxn10710)
- ATP + 2 O2 + 2 L-Lysine + L-Serine + SALC + (R)-3-Hydroxybutanoate + Octadecenoyl-CoA <=> 5 H2O + ADP + Phosphate + CoA + CO2 + 2 H+ + mycobactin T (rxn10730)
- Phosphoenolpyruvate [inside] + SALC [outside] => Pyruvate [inside] + Salicin-6P [inside] (rxn11269)
- ATP + 2 NADP + 3 O2 + 2 L-Lysine + L-Serine + SALC + (R)-3-Hydroxybutanoate + Octanoyl-CoA <=> 5 H2O + 2 NADPH + ADP + Phosphate + CoA + CO2 + 4 H+ + carboxymycobactin-T--R8-carbon--final-carbon-is-carboxyl-group (rxn13487)
- H+ + SALC => CO2 + Phenol (rxn16381, EC 4.1.1.91)
- O2 + 2 H+ + SALC => H2O + Gentisate (rxn20919)
- ATP + H+ + SALC <=> PPi + salicylate-adenylate (rxn21406)
- NADPH + S-Adenosyl-L-methionine + 2 L-Cysteine + SALC => 4 H2O + NADP + S-Adenosyl-homocysteine + Pyochelin (rxn21407)
- SALC + UDP-GLUCOSE => UDP + H+ + 2-O-beta-glucopyranosylsalicylic acid (rxn22026, EC 2.4.1.-)
- SALC + UDP-GLUCOSE <=> UDP + 2-hydroxybenzoic acid glucose ester (rxn22028, EC 2.4.1.-)
- O2 + SALC => H+ + 2-oxohepta--3,5-dienedioate (rxn22096, EC 1.13.11.-)
- S-Adenosyl-L-methionine + SALC <=> S-Adenosyl-homocysteine + Methyl salicylate (rxn24199, EC 2.1.1.274)
- SALC + PD00364 <=> MONOMER-58 (rxn28637)
- UDP-glucose + SALC => UDP + H+ + 2-O-beta-glucopyranosylsalicylic acid (rxn37086, EC 2.4.1.-)
- UDP-glucose + SALC <=> UDP + 2-hydroxybenzoic acid glucose ester (rxn37087, EC 2.4.1.-)
- ATP + CoA + SALC <=> PPi + AMP + 2-hydroxybenzoyl-CoA (rxn41961, EC 6.2.1.ak)
- ATP + SALC + PchE <=> PPi + AMP (rxn42451, EC 6.2.1.z)
- ATP + SALC + ACP <=> PPi + AMP (rxn42534)
- NADPH + S-Adenosyl-L-methionine + 2 L-Cysteine + SALC => 4 H2O + NADP + Pyochelin (rxn43044)
- ATP + SALC + ACP <=> PPi + AMP + Salicyl-NRPS (rxn43150)
- NADH + O2 + H+ + SALC => H2O + NAD + 2,3-Dihydroxybenzoate (rxn53204)
- ATP + SALC + holo-[non-ribosomal peptide synthase] <=> PPi + AMP + salicyl-[non-ribosomal peptide synthase] (rxn55101)
- ATP + NADPH + H+ + SALC <=> NADP + PPi + AMP + Salicylaldehyde (rxn56617)